16alpha,17alpha-dihydroxyprogesterone + reduced [NADPH--hemoprotein reductase] + O2 = 6beta,16alpha,17alpha-trihydroxyprogesterone + oxidized [NADPH--hemoprotein reductase] + H2O + H(+)
Rhea reaction RHEA:53220

Left side:
- 16alpha,17alpha-dihydroxyprogesterone [algestone]: CHEBI:763; formula C21H30O4, charge 0; SMILES CC(=O)[C@@]1(O)[C@H](O)C[C@H]2[C@@H]3CCC4=CC(=O)CC[C@]4(C)[C@H]3CC[C@@]21C
- reduced [NADPH--hemoprotein reductase]: GENERIC:11964; reactive part FMNH2 (CHEBI:57618)
- O2 [dioxygen]: CHEBI:15379; formula O2, charge 0; SMILES O=O
Right side:
- 6beta,16alpha,17alpha-trihydroxyprogesterone [6β,16α,17α-trihydroxyprogesterone]: CHEBI:137046; formula C21H30O5, charge 0; SMILES CC(=O)[C@@]1(O)[C@H](O)C[C@H]2[C@@H]3C[C@@H](O)C4=CC(=O)CC[C@]4(C)[C@H]3CC[C@@]21C
- oxidized [NADPH--hemoprotein reductase]: GENERIC:11965; reactive part FMN (CHEBI:58210)
- H2O [water]: CHEBI:15377; formula H2O, charge 0; SMILES O
- H(+) [hydron]: CHEBI:15378; formula H, charge 1; SMILES [H+]
Reaction SMILES (left to right): [H][C@@]12CCC3=CC(=O)CC[C@]3(C)[C@@]1([H])CC[C@@]1(C)[C@@]2([H])C[C@@H](O)[C@]1(O)C(C)=O.CC1=C(C)C=C2C(=C1)NC1=C(NC(=O)NC1=O)N2C[C@H](O)[C@H](O)[C@H](O)COP(=O)([O-])[O-].O=O>>[H][C@@]12C[C@@H](O)C3=CC(=O)CC[C@]3(C)[C@@]1([H])CC[C@@]1(C)[C@@]2([H])C[C@@H](O)[C@]1(O)C(C)=O.CC1=C(C)C=C2C(=C1)/N=C1/C(=O)[N-]C(=O)N=C1N2C[C@H](O)[C@H](O)[C@H](O)COP(=O)([O-])[O-].[H]O[H].[H+]
Status: approved, chemically balanced.

Enzymes curated in Swiss-Prot (17 proteins, 17 organisms):
- Homo sapiens (Human): CYP17A1, Steroid 17-alpha-hydroxylase/17,20 lyase (P05093; physiological direction left-to-right; experimental; PMID:27339894)
- Bison bison (American bison) (Bos bison): CYP17A1, Steroid 17-alpha-hydroxylase/17,20 lyase (Q9GMC7; physiological direction left-to-right; by similarity)
- Bos taurus (Bovine): CYP17A1, Steroid 17-alpha-hydroxylase/17,20 lyase (P05185; physiological direction left-to-right; by similarity)
- Capra hircus (Goat): CYP17A1, Steroid 17-alpha-hydroxylase/17,20 lyase (Q9N0U7; physiological direction left-to-right; by similarity)
- Cavia porcellus (Guinea pig): CYP17A1, Steroid 17-alpha-hydroxylase/17,20 lyase (Q64410; physiological direction left-to-right; by similarity)
- Equus caballus (Horse): CYP17A1, Steroid 17-alpha-hydroxylase/17,20 lyase (Q95328; physiological direction left-to-right; by similarity)
- Felis catus (Cat) (Felis silvestris catus): CYP17A1, Steroid 17-alpha-hydroxylase/17,20 lyase (Q9GMC8; physiological direction left-to-right; by similarity)
- Macaca fascicularis (Crab-eating macaque) (Cynomolgus monkey): CYP17A1, Steroid 17-alpha-hydroxylase/17,20 lyase (Q2XVA1; physiological direction left-to-right; by similarity)
- Macaca mulatta (Rhesus macaque): CYP17A1, Steroid 17-alpha-hydroxylase/17,20 lyase (Q8HYM9; physiological direction left-to-right; by similarity)
- Mesocricetus auratus (Golden hamster): CYP17A1, Steroid 17-alpha-hydroxylase/17,20 lyase (P70687; physiological direction left-to-right; by similarity)
- Mus musculus (Mouse): Cyp17a1, Steroid 17-alpha-hydroxylase/17,20 lyase (P27786; physiological direction left-to-right; by similarity)
- Ovis aries (Sheep): CYP17A1, Steroid 17-alpha-hydroxylase/17,20 lyase (Q29497; physiological direction left-to-right; by similarity)
- Pan troglodytes (Chimpanzee): CYP17A1, Steroid 17-alpha-hydroxylase/17,20 lyase (Q8HYN1; physiological direction left-to-right; by similarity)
- Papio cynocephalus (Yellow baboon): CYP17A1, Steroid 17-alpha-hydroxylase/17,20 lyase (Q8HYN0; physiological direction left-to-right; by similarity)
- Peromyscus leucopus (White-footed mouse): Cyp17a1, Steroid 17-alpha-hydroxylase/17,20 lyase (Q91Z85; physiological direction left-to-right; by similarity)
- Rattus norvegicus (Rat): Cyp17a1, Steroid 17-alpha-hydroxylase/17,20 lyase (P11715; physiological direction left-to-right; by similarity)
- Sus scrofa (Pig): CYP17A1, Steroid 17-alpha-hydroxylase/17,20 lyase (P19100; physiological direction left-to-right; by similarity)

Literature: PMID:27339894
